Pyroptosis-centric immunotherapeutic integration in melanoma
Targeting ferroptosis, pyroptosis and necroptosis for cancer immunotherapy in melanoma: mechanistic insights and clinical perspectives. Zexing Shan, et al. Front Immunol. 2025;16(NA). PMC12605190, F5

Pyroptosis-centric immunotherapeutic integration in melanoma. This figure depicts pyroptosis-mediated antitumor immunity through gasdermin pore-driven DAMPs release and adaptive immune activation. Key strategies include pharmacological activators (clofarabine, raptinal) modulating STING-NF-κB/GSDME pathways, nanotechnology platforms (R@AZOH, Nano-CD) coupling CRISPR-based GSDME induction with innate immunity priming, and biomimetic nanoparticles enhancing chemotherapeutic pyroptosis. Synergy with BRAF/MEK inhibitors and immune checkpoint blockade amplifies CD8+ T-cell infiltration via HMGB1-mediated immunogenicity while remodeling immunosuppressive niches. Prognostic pyroptosis scoring (PScore) stratifies patients by immune microenvironment features and therapeutic responsiveness, guiding precision immunotherapy design. Created by Biorender.com

Candidate Homo sapiens genes, from OCR of the figure and alias matching: SOX10, CRKL, IFNG, GSDME, NLRP3, HMGB1, TLR4
